Sodium Iodide
Rattus norvegicus, Comparative Toxicogenomics Database, MeSH D012974

Sodium Iodide results in decreased expression of mRNA:
- Iyd (PMID 30814441)

Sodium Iodide results in increased activity of protein:
- Slc5a5 (PMID 16987991)

Interactions in context:
- Sodium Iodide promotes the reaction [perchlorate results in increased activity of CASP3 protein] (PMID 11834455)
- SLC5A5 protein results in increased uptake of Sodium Iodide (PMID 12489024, 15520214)
- sodium perchlorate inhibits the reaction [SLC5A5 protein results in increased uptake of Sodium Iodide] (PMID 12489024, 15520214)

Effects on cell and tissue processes:
- Methimazole inhibits the reaction [Sodium Iodide promotes the reaction [perchlorate results in increased apoptotic process]], in Thyroid Gland (PMID 11834455)
- Sodium Iodide promotes the reaction [perchlorate results in increased apoptotic process], in Thyroid Gland (PMID 11834455)
- [2,2',4,4'-tetrabromodiphenyl ether results in decreased positive regulation of iodide transmembrane transport] which results in decreased uptake of Sodium Iodide, in Thyroid Gland, Epithelial Cells, Cell Line (PMID 26827900)
- [bisphenol A results in decreased positive regulation of iodide transmembrane transport] which results in decreased uptake of Sodium Iodide, in Thyroid Gland, Epithelial Cells, Cell Line (PMID 26827900)
- [sodium perchlorate results in decreased positive regulation of iodide transmembrane transport] which results in decreased uptake of Sodium Iodide, in Thyroid Gland, Epithelial Cells, Cell Line (PMID 26827900)
- [triclocarban results in decreased positive regulation of iodide transmembrane transport] which results in decreased uptake of Sodium Iodide, in Thyroid Gland, Epithelial Cells, Cell Line (PMID 26827900)
- [Triclosan results in decreased positive regulation of iodide transmembrane transport] which results in decreased uptake of Sodium Iodide, in Thyroid Gland, Epithelial Cells, Cell Line (PMID 26827900)
